ACVR1B (Homo sapiens): relations recorded in HumanCyc
These relations were computed from reaction records, so a cited paper may support only one of the underlying steps.

ACVR1B catalyses a step that follows the step catalysed by OGA [PMID 11788610].